Two major pathways to caspase activation in vertebrates: the death receptor or extrinsic pathway, engaged by the indicated members of the TNF receptor family on the cell surface, and the Bcl-2-regulated mitochondrial or intrinsic pathway
Deciphering the rules of programmed cell death to improve therapy of cancer and other diseases. Andreas Strasser, et al. EMBO J. 2011 Sep 14;30(18):3667-3683. PMC3173800, F2

The two major pathways to caspase activation in vertebrates: the death receptor or extrinsic pathway, engaged by the indicated members of the TNF receptor family on the cell surface, and the Bcl-2-regulated mitochondrial or intrinsic pathway. The death receptors lead, via the adaptor FADD (with help by TRADD in certain death receptors), to activation of caspase-8, which then activates the effector caspases-3, -6 and -7. Caspase-8 also processes the BH3-only protein Bid, and the truncated Bid (tBid) can then activate the Bcl-2-regulated pathway. Upon MOMP, that pathway leads to effector caspase activation via Apaf-1 and caspase-9. The cytosolic E3 ubiquitin ligase XIAP can inhibit caspases-3 and -7 (and perhaps caspase-9), but that inhibition is blocked by SMAC/DIABLO when it is released from mitochondria. E3 ubiquitin ligases cIAP1 and cIAP2 work instead in part by preventing formation of the pro-apoptotic signalling complex from TNF-R1 and by regulating pro-survival NF-κB survival pathways.

Text mining of the figure suggests these Homo sapiens genes: TRADD, BAX, FADD, XIAP
